Target: ADAM9
Class: enzyme
Family: M12: Astacin/Adamalysin
Genes: human ADAM9; mouse Adam9; rat Adam9

Ligands:
ilomastat (inhibitor, inhibition; pIC50 9.0; human; PMID 15546732)